Curated chemical-gene interactions, Comparative Toxicogenomics Database
Organism: Homo sapiens

Effects on cell and tissue processes:
- the compound analog results in decreased cell population proliferation, in Neurons, Cell Line, Tumor (PMID 25271560)
- verlukast promotes the reaction [the compound analog results in decreased cell population proliferation], in Neurons, Cell Line, Tumor (PMID 25271560)

Compound: methylmercury glutathione (MeSH C030588)
